Type: peptide

Targets:
PTH1 receptor [Pth1r] (agonist, full agonist; pIC50 5.1; rat; PMID 7896796)
PTH1 receptor [PTH1R] (agonist, full agonist; pIC50 5.3; human; PMID 8702701)
PTH2 receptor [PTH2R] (agonist, full agonist; pIC50 6.6; human; PMID 8702701)

Ligand: [His5]PTH-(1-34) (human)